MNXR193287: enoyl-[acyl-carrier-protein] reductase (NADPH, Si-specific)

Reaction: a (2E,6S)-6-methyloct-2-enoyl-[acp] (MNXM1133920) + H(+) (MNXM1) + NADPH (MNXM738702) = a (6S)-6-methyloctanoyl-[acp] (MNXM1133922) + NADP(+) (MNXM5)
Mass and charge balanced.
Compounds:
- a (2E,6S)-6-methyloct-2-enoyl-[acp] (MNXM1133920; metacycM:6-Methyl-Oct-2-enoyl-ACPs), C23H39N3O9PS*2, charge -1, SMILES [*]N[C@@H](COP(=O)([O-])OCC(C)(C)[C@@H](O)C(=O)NCCC(=O)NCCSC(=O)/C=C/CC[C@@H](C)CC)C([*])=O
- H(+) (MNXM1; mnx:PROTON), H, charge 1, SMILES [H+]
- NADPH (MNXM738702; chebi:57783), C21H26N7O17P3, charge -4, SMILES NC(=O)C1=CN([C@@H]2O[C@H](COP(=O)([O-])OP(=O)([O-])OC[C@H]3O[C@@H](N4C=NC5=C4N=CN=C5N)[C@H](OP(=O)([O-])[O-])[C@@H]3O)[C@@H](O)[C@H]2O)C=CC1
- a (6S)-6-methyloctanoyl-[acp] (MNXM1133922; metacycM:6-Methyloctanoyl-ACPs), C23H41N3O9PS*2, charge -1, SMILES [*]N[C@@H](COP(=O)([O-])OCC(C)(C)[C@@H](O)C(=O)NCCC(=O)NCCSC(=O)CCCC[C@@H](C)CC)C([*])=O
- NADP(+) (MNXM5; chebi:58349), C21H25N7O17P3, charge -3, SMILES NC(=O)C1=CC=C[N+]([C@@H]2O[C@H](COP(=O)([O-])OP(=O)([O-])OC[C@H]3O[C@@H](N4C=NC5=C4N=CN=C5N)[C@H](OP(=O)([O-])[O-])[C@@H]3O)[C@@H](O)[C@H]2O)=C1
EC numbers: 1.3.1.10 (enoyl-[acyl-carrier-protein] reductase (NADPH, Si-specific)); 1.3.1.104 (enoyl-[acyl-carrier-protein] reductase)

The same reaction in each source database:
- MetaCyc RXN-21640: a (6S)-6-methyloctanoyl-[acp] + NADP+ <= a (2E,6S)-6-methyloct-2-enoyl-[acp] + NADPH + H+
